Reaction: water (CHEBI:15377) + NAD(1-) (CHEBI:57540) + 9H-xanthine (CHEBI:17712) => 7,9-dihydro-1H-purine-2,6,8(3H)-trione (CHEBI:17775) + hydron (CHEBI:15378) + NADH(2-) (CHEBI:57945)

Catalytic residues:
- Glu802 (Glu802 in PDB 1v97 chain A, CATH 3.30.365.10): electrostatic stabiliser, hydrogen bond acceptor
- Arg880 (Arg880 in PDB 1v97 chain A, CATH 3.30.365.10): electrostatic stabiliser, hydrogen bond donor
- Glu1261 (Glu1261 in PDB 1v97 chain A, CATH 3.30.365.10): electrostatic stabiliser, hydrogen bond acceptor, hydrogen bond donor, proton acceptor, proton donor

Mechanism proposal 1 (rating 3 of 3): The most recently proposed mechanism describes a catalytically labile Mo-OH group of the oxidised Mo(VI) enzyme initiating catalysis by base assisted nucleophilic attack on the carbon of the centre to be hydroxylated, with concomitant hydride transfer. This yields a reduced Mo(IV)-SH, derived from the Mo(VI)=S of the oxidised enzyme, with the product remaining coordinated to the molybdenum via the newly introduced hydroxyl group. The product is displaced by attack of a water molecule at the Mo centre. Glu-1261 is well positioned to play the role of the general base in abstracting a proton from the Mo-OH group, while Arg880 stabilises the anionic charge on the substrate while Glu802 is implicated in stabilising the desired product tautomer. The mechanism shown here strongly supports all the available evidence. The pH dependence of the reaction strongly suggests that the active site base (Glu1261A) is initially in its unprotonated state and that the enzyme only works on the substrate in its neutral state [PMID:15134930]. The mechanism shown in here is supported by mutational spectroscopic computational and crystallographic studies [PMID:15148401, PMID:15581570, PMID:15134930, PMID:15265866]. There has been some debate as to whether the catalytically labile oxygen is from the Mo=O or Mo-OH groups. Isotope labelling experiments of solvent shows that the catalytically labile group is the Mo-OH and that it is replenished from solvent at the end of the catalytic cycle [PMID:15148401, PMID:15581570].
Step 1. Glu1261 deprotonates the MTE bound hydroxide, activating it for nucleophilic attack upon the xanthine substrate, resulting in a nucleophilic addition of the substrate to the cofactor. Xanthine then transfers a hydride to the sulfur bound to the molybdenum ion (Mo=S) resulting in a two electron reduction of the Mo(VI) to Mo(IV) and a thiol bound to molybdenum.
Step 2. Water deprotonates the molybdenum bound thiol, reforming the Mo=S species and a single electron transfer from the Mo(IV) through the rest of the cofactor and two iron-sulfur clusters to a bound FAD cofactor, forming Mo(V) and a radical on the FAD cofactor.
Step 3. A free hydroxide ion attacks the Mo(V), releasing the urate product (oxidised xanthine), which is re-protonated from the Glu1261, in a nucleophilic substitution reaction. This also results in the second electron transfer from the Mo(V) through the rest of the cofactor and two iron-sulfur clusters to a bound FAD cofactor, which then deprotonates a hydroxonium ion.
Step 4. FAD is regenerated through a hydroxide transfer from the FAD cofactor to the substrate NAD
Chemical components: radical termination, intermediate terminated, aromatic bimolecular nucleophilic addition, electron transfer, radical formation, cofactor used, decoordination from a metal ion, intermediate formation, proton transfer, bimolecular nucleophilic addition, native state of cofactor regenerated, overall product formed, bimolecular nucleophilic substitution, hydride transfer, coordination to a metal ion, redox reaction, electron relay, overall reactant used, aromatic unimolecular elimination by the conjugate base, native state of enzyme regenerated
References: (PMID:15581570); (PMID:15148401); (PMID:15732988); (PMID:15265866); (PMID:19109252); doi:10.1021/ja027388d; (PMID:28170236); (PMID:19788181); (PMID:24397336); (PMID:20050623)

Mechanism proposal 2 (rating 1 of 3): A third proposal suggests that the first intermediate is formed via the addition of the C8-H bond across the Mo=O group of the molybdenum centre. However, the Mo-O-C bond in the product of this step has been crystallographically proven which rules out this alternative.
Step 1. The sulfur of the the MTE cofactor abstracts the proton from the C8 of the substrate. This initiates a nucleophilic attack upon the Mo=O ligand, resulting in a two electron reduction of the Mo(VI) to Mo(IV) and a thiol bound to molybdenum.
Step 2. Water deprotonates the molybdenum bound thiol, reforming the Mo=S species and a single electron transfer from the Mo(IV) through the rest of the cofactor and two iron-sulfur clusters to a bound FAD cofactor, forming Mo(V) and a radical on the FAD cofactor.
Step 3. A free hydroxide ion attacks the Mo(V), releasing the urate product (oxidised xanthine), which is re-protonated from the Glu1261, in a nucleophilic substitution reaction. This also results in the second electron transfer from the Mo(V) through the rest of the cofactor and two iron-sulfur clusters to a bound FAD cofactor, which then deprotonates a hydroxonium ion.
Step 4. FAD is regenerated through a hydroxide transfer from the FAD cofactor to the substrate NAD
Chemical components: radical termination, intermediate terminated, aromatic bimolecular nucleophilic addition, electron transfer, radical formation, cofactor used, decoordination from a metal ion, intermediate formation, proton transfer, bimolecular nucleophilic addition, native state of cofactor regenerated, overall product formed, bimolecular nucleophilic substitution, hydride transfer, coordination to a metal ion, redox reaction, electron relay, overall reactant used, aromatic unimolecular elimination by the conjugate base, native state of enzyme regenerated
References: doi:10.1074/jbc.274.6.3323

Mechanism proposal 3 (rating 1 of 3): An alternative mechanism has been proposed for the formation of the first intermediate in which the mechanism of the reaction proceeds via individual one-electron steps (rather than the obligatory two-electron chemistry of a nucleophilic attack mechanism). However, the lack of inverse relationship between the one electron reduction potential for the purine substrates and the rate of catalysis suggests that the mechanism proceeds via the nucleophilic attack shown in the other proposal.
Step 1. The sulfur of MTE abstracts a proton from the substrate, which initiates a nucleophilic attack on the Mo(VI) to form Mo(IV) and a Mo-C bond.
Step 2. The hydroxide ligand of the Mo cofactor attacks the carbon of the Mo-C bond, forming a three centre, two electon bond between Mo-C-O and a negatively charged nitrogen which is stabilised by the argenine residue.
Step 3. A single proton and electron are lost from the Mo-thiol group and substrate.
Step 4. The negatively charged nitrogen initiates a proton transfer from the active site water to the oxygen atom now bonded to the C8 of the intermediate.
Chemical components: bimolecular nucleophilic addition, intramolecular nucleophilic addition, inferred reaction step, overall product formed, hydride transfer, electron transfer, cofactor used, overall reactant used, intermediate formation, proton transfer
References: (PMID:8634273)

The enzyme is xanthine dehydrogenase (mammalian) (EC 1.17.1.4), M-CSA entry 139. Reference protein: XDH (P80457) of Bos taurus (Bovine).
Mammalian xanthine oxidoreductase catalyses the hydroxylation of hypoxanthine and xanthine, the last two stages in the biosynthesis pathway of urate. The enzyme is first formed as xanthine dehydrogenase (XDH), and exists mostly in this form within the cell but it can be readily converted to the oxidase form xanthine oxidase (XO) by oxidation of sulfhydryl residues or by proteolysis. The active form of the enzyme is a homodimer of a three chain subunits, where both units contain one molybdenum centre, one flavin (FAD) centre and two Fe-S clusters. The oxidation of xanthine to uric acid takes place at the molybdenum centre and results in a two electron reduction of the metal from Mo(VI) to Mo(IV). The enzyme is subsequently reoxidised by molecular oxygen in a reaction that occurs at the FAD cofactor. Xanthine dehydrogenase (EC 1.17.1.4) and xanthine oxidase (EC 1.17.3.2 - M-CSA ID:987) are two variants of the same gene product. The former prefers NAD+ as the oxidising substrate whereas the latter uses dioxygen exclusively.
